Reaction: L-leucine (MNXM1106761) [side 1] + L-cystine (MNXM927) [side 2] = L-leucine (MNXM1106761) [side 2] + L-cystine (MNXM927) [side 1]
Mass and charge balanced. Transport between compartments.
Compounds:
- L-leucine (MNXM1106761; chebi:57427), C6H13NO2, charge 0, SMILES CC(C)C[C@H]([NH3+])C(=O)[O-]
- L-cystine (MNXM927; chebi:35491), C6H12N2O4S2, charge 0, SMILES [NH3+][C@@H](CSSC[C@H]([NH3+])C(=O)[O-])C(=O)[O-]

The same reaction in each source database:
- BiGG: L-Leucine [extracellular] + L Cystine C6H12N2O4S2 [cytosol] = L-Leucine [cytosol] + L Cystine C6H12N2O4S2 [extracellular]
- Rhea: L-cystine(out) + L-leucine(in) = L-cystine(in) + L-leucine(out)
- VMH: L-cystine [extracellular] + L-leucine [cytosol] => L-cystine [cytosol] + L-leucine [extracellular]

Names: Transport of L-Cystine into the cell in exchange for L-Leucine by b0,+AT transporter at the apical surfaces of the membranes of small intestine and renal cells.

Source identifiers: BiGG CYSTLEUrBATtc, Rhea 75043, VMH CYSTLEUrBATtc
MetaNetX MNXR97016
